unm_t32236 (ZFIN:ZDB-GENE-121114-6)
Organism: Danio rerio
Type: Gene Ontology causal activity model

Annotated activities:
- ZDB-GENE-121114-6 acts causally upstream of or within retina homeostasis [mutant phenotype: PMID 21079775]